Relations of Homo sapiens RER1 in Comparative Toxicogenomics Database, through Pathway Commons
This database curates links between chemicals and genes. Its gene-to-gene pairs are inferred by rule, often only because both genes are linked to the same chemical, so the cited papers may not show a direct effect.

RER1 is affected by (+)-catechin [PMID 24763279]; Bisphenol B [PMID 34186270]; CGP 52608 [PMID 28238834]; FR900359 [PMID 37730182]; Lactic Acid [PMID 30851411]; atrazine [PMID 22378314]; benzo[a]pyrene [PMID 27901495, 30157460]; benzo[a]pyrene diol epoxide I [PMID 19150397]; bis(2-ethylhexyl) phthalate [PMID 31163220]; bisphenol A [PMID 25047013, 25181051, 31601247, 33243503, 34186270]; cadmium atom [PMID 35301059]; caffeine [PMID 35688186]; carbamazepine [PMID 25979313]; disodium selenite [PMID 18175754]; doxorubicin [PMID 29803840]; hydralazine [PMID 17183730]; isobutanol [PMID 29432896]; ivermectin [PMID 32959892]; methylparaben [PMID 31745603]; ozone [PMID 35430440]; paracetamol [PMID 22230336]; quercetin [PMID 35688186]; tert-butyl hydroperoxide [PMID 15336504]; testosterone [PMID 33359661]; valproic acid [PMID 17183730, 23179753, 25979313, 28001369].
RER1 is in a complex with RORA.